Organism: Shewanella piezotolerans (strain WP3 / JCM 13877)

Member: 4-hydroxybenzoate octaprenyltransferase, gene ubiA (swp_4693), UniProt B8CTT5, EC 2.5.1.39
  all-trans-octaprenyl diphosphate + 4-hydroxybenzoate = 4-hydroxy-3-(all-trans-octaprenyl)benzoate + diphosphate [RHEA:27782]
  Cofactors: Mg(2+)
  Location: Cell inner membrane; Multi-pass membrane protein
  Function: Catalyzes the prenylation of para-hydroxybenzoate (PHB) with an all-trans polyprenyl group. Mediates the second step in the final reaction sequence of ubiquinone-8 (UQ-8) biosynthesis, which is the condensation of the polyisoprenoid side chain with PHB, generating the first membrane-bound Q intermediate 3-octaprenyl-4-hydroxybenzoate.
  Evidence for the pathway: by sequence model
Member: 3-octaprenyl-4-hydroxybenzoate carboxy-lyase, gene ubiD (swp_4641), UniProt B8CTN5, EC 4.1.1.98
  a 4-hydroxy-3-(all-trans-polyprenyl)benzoate + H(+) = a 2-(all-trans-polyprenyl)phenol + CO2 [RHEA:41680]
  Cofactors: prenylated FMN, Mn(2+)
  Location: Cell membrane; Peripheral membrane protein
  Function: Catalyzes the decarboxylation of 3-octaprenyl-4-hydroxy benzoate to 2-octaprenylphenol, an intermediate step in ubiquinone biosynthesis.
  Evidence for the pathway: by sequence model
Member: Ubiquinone/menaquinone biosynthesis C-methyltransferase UbiE, gene ubiE (swp_0451), UniProt B8CI06, EC 2.1.1.163, 2.1.1.201
  a 2-demethylmenaquinol + S-adenosyl-L-methionine = a menaquinol + S-adenosyl-L-homocysteine + H(+) [RHEA:42640]
  a 2-methoxy-6-(all-trans-polyprenyl)benzene-1,4-diol + S-adenosyl-L-methionine = a 5-methoxy-2-methyl-3-(all-trans-polyprenyl)benzene-1,4-diol + S-adenosyl-L-homocysteine + H(+) [RHEA:28286]
  Evidence for the pathway: by sequence model
Regulator: Probable protein kinase UbiB, gene ubiB (swp_0449), UniProt B8CI04, EC 2.7.-.-
  Location: Cell inner membrane; Multi-pass membrane protein
  Function: Is probably a protein kinase regulator of UbiI activity which is involved in aerobic coenzyme Q (ubiquinone) biosynthesis.

Pathway: ubiquinone biosynthesis (cofactor biosynthesis) in Shewanella piezotolerans (strain WP3 / JCM 13877).
